Curated chemical-gene interactions, Comparative Toxicogenomics Database
Organism: Homo sapiens

The compound results in increased expression of protein:
- TGFB1 (PMID 16127424)

Interactions in context:
- NQO1 protein affects the reaction [Ozone results in increased metabolism of the compound] (PMID 19059883)

Effects on cell and tissue processes:
- [[Phthalic Acids results in increased abundance of di-n-octyl phthalate metabolite] which results in increased cellular response to oxidative stress] which results in increased abundance of the compound, in Urine (PMID 33052911)
- [6-hydroxy-5-((p- sulfophenyl)azo)-2-naphthalenesulfonic acid disodium salt affects icosanoid metabolic process] which results in increased abundance of the compound, in Neutrophils (PMID 29290353)
- [Allura Red AC Dye affects icosanoid metabolic process] which results in increased abundance of the compound, in Neutrophils (PMID 29290353)
- [azo rubin S affects icosanoid metabolic process] which results in increased abundance of the compound, in Neutrophils (PMID 29290353)
- [ponceau 4R affects icosanoid metabolic process] which results in increased abundance of the compound, in Neutrophils (PMID 29290353)
- [Tartrazine affects icosanoid metabolic process] which results in increased abundance of the compound, in Neutrophils (PMID 29290353)

Compound: F2-Isoprostanes (MeSH D028441)
